Curated chemical-gene interactions, Comparative Toxicogenomics Database
Organism: Danio rerio

The compound results in increased expression of mRNA:
- gpx1a, hsp70l, myh6, myh7l (PMID 27813112)

The compound results in decreased expression of mRNA:
- gsta.2, mitfb, slc31a1, sod1 (PMID 27813112)

Effects on cell and tissue processes:
- the compound affects developmental process, in Embryo, Nonmammalian, Pericardium (PMID 27813112)
- the compound results in increased lipid catabolic process, in Embryo, Nonmammalian, Pericardium (PMID 27813112)
- the compound affects regulation of heart rate, in Embryo, Nonmammalian, Pericardium (PMID 27813112)
- the compound results in decreased superoxide dismutase activity, in Embryo, Nonmammalian, Pericardium (PMID 27813112)

Compound: Auranofin (MeSH D001310)
